# H2BC18
Type: protein
Organism: Homo sapiens
Identifier: Q5QNW6
Protein name: Histone H2B type 2-F

Curated causal relations that act on it:
- SLBP (Histone RNA hairpin-binding protein) increases the expression of H2BC18 by translation regulation.
  Evidence (PMID 19155325; Homo sapiens, U2-OS cell): Synthesis of mature histone mRNA requires only a single processing reaction: an endonucleolytic cleavage between a conserved stem-loop and a purine-rich downstream element to form the 3' end. The stem-loop binding protein (SLBP) is required for processing, and following processing, histone mRNA is transported to the cytoplasm, where SLBP participates in translation of the histone mRNA We used radiolabeled probes generated by PCR targeting the open reading frame (ORF) to detect histones H2A, H2B, H3, H4, and H1 and used 7SK snRNA as a loading control (Fig. 2A). The abundance of histone H2A, H2B, H3, and H4 mRNAs is reduced to 37% to 70% of control levels in the SLBP knockdown cells when compared to the C2 control.
- MSL acetyltransferase (complex: MSL1, MSL3, KAT8, MSL2) down-regulates the activity of H2BC18 by monoubiquitination at Lys35 (KKRKRSRkESYSVYV).
  Evidence (PMID 21726816; Homo sapiens): MSL1/2 ubiquitylates histone H2B on K 34. Importantly, only mono-ubiquitylation of H2B by MSL1/2 was detected in cells (data not shown), suggesting that MSL1/2, like RNF20/RNF40, was mainly a mono-ubiquitylase under physiological conditions.the MOF-MSL complex functions to promote both H4 K16ac and H2B K34ub. H2B K34ub, in turn, promotes H2B K120ub, H3 K4me3 and K79me2 to facilitate transcription elongation.